Pathway figure: mTOR pathway in endometrial carcinogenesis
Paper: Chemoresistance and targeting of growth factors/cytokines signalling pathways: towards the development of effective therapeutic strategy for endometrial cancer. Fengjun Guo, et al. Am J Cancer Res. 2018;8(7):1317-1331. PMC6079151, Figure 3
Automatic matches of the figure's words to Homo sapiens gene names (unchecked): PIK3R4, PIK3CB, PIK3R5, PIK3CD, AKT3, PIK3CA, PIK3R6, PIK3CG, PDK1, PDGFD, PIK3R3, PRKCA, EIF4EBP1, PDGFA, PDGFC, MLST8, MAPKAP1, AKT2, RPS6KB1, SGK1, AKT1, PDGFB, MTOR, HIF1A, RICTOR, RPTOR
